Possible Homo sapiens genes, matched automatically to the figure's text: PTEN, PDK1, BAD, ATR, ATM, MDM2

Caption: The role of AKT in DNA damage. (A) Canonical AKT signaling begins with the activation of a receptor tyrosine kinase (e.g., VEGFR, EGFR, or IGFR). Receptor activation, by binding of a ligand, dimerization, and autophosphorylation, causes binding and activation of p85 and p110, the respective regulatory and catalytic subunits of PI3K. Activated PI3K will go on to catalyze the conversion of PIP2 to PIP3, a process which can be reversed by the tumor suppressor PTEN. If PIP3 is formed, it will recruit AKT to the membrane at which point AKT will be phosphorylated by PDK1 and mTORC2. This dual phosphorylation fully activates AKT, allowing it to affect several downstream processes such as cell survival, proliferation, growth, and the DNA damage response. (B) Following exposure to radiation, repair proteins (e.g. ATM, ATR, DNA-PKs) are recruited to the damaged site to facilitate repair. The activation and recruitment of these proteins correlates with an increase in phosphorylated AKT. p-AKT then inhibits apoptosis through Bad and Bax inhibition and Bcl-2 activation. p-AKT will also inhibit the downstream target of p53, p21, to inhibit cell cycle arrest. A feedback loop exists in that AKT can also phosphorylate and activate these proteins to aid in DNA repair. AKT facilitates NHEJ by phosphorylating DNA-PKs and inhibits HR by promoting cytoplasmic localization of BRCA1 and Rad51. (C) Irradiation decreases the population of tumor cells at the perivascular niche with the exception of stem cells which are largely radioresistant. Nestin-positive stem cells in the perivascular niche treated with radiation activate the PI3K/AKT pathway to undergo cell cycle arrest and re-enter the cycle 72 hours later, driving MB survival and recurrence. AKT inhibition prior to irradiation abrogates perivascular stem cell radiation resistance, leading to apoptosis of these cells.
Paper: Medulloblastoma and the DNA Damage Response. Leon F. McSwain, et al. Front Oncol. 2022;12:903830. PMC9209741, F3
Pathway figure: Medulloblastoma and the DNA Damage Response
